4-Ketomyxol (cpd14657) in ModelSEED biochemistry

formula C40H54O4, charge 0, mass 598.0; SMILES CC1=C(/C=C/C(C)=C/C=C/C(C)=C/C=C/C=C(C)/C=C/C=C(C)/C=C/C=C(C)/C=C/[C@H](O)C(C)(C)O)C(C)(C)C[C@H](O)C1=O; InChIKey KNOCSVIWFHUSCQ-ZZQJGDSCSA-N

KEGG C15928

Formed in:
- Myxol => 4-Ketomyxol (rxn07380)
- 4-Hydroxymyxol => 2 H+ + 4-Ketomyxol (rxn07382)